Organism: Rattus norvegicus
Source: PhosphoSitePlus regulatory sites

Modified sites with a known effect (2):
- T19 phosphorylation: KKRPQRAtSNVFAMF | process: cytoskeletal reorganization | note: T19, S20 di-phosphorylation is recquired for dendritic spine maturation;  mono phosphorylation inhibits spine maturation. | PMID 21887379
- S20 phosphorylation: KRPQRATsNVFAMFD | process: cytoskeletal reorganization | note: T19, S20 di-phosphorylation is recquired for dendritic spine maturation;  mono phosphorylation inhibits spine maturation. | PMID 21887379

Protein: Myl9 (myosin light chain 9)
Protein type: Contractile; Motility/polarity/chemotaxis
UniProt: NP_001094355
